asnovolin H (cpd39115) in ModelSEED biochemistry

formula C25H35O5, charge -1; SMILES CC1=C2O[C@@]3(C[C@]2(C)C(C)=C(C(=O)[O-])C1=O)[C@@H](C)CC[C@H]1C(C)(C)[C@@H](O)CC[C@@]13C; InChIKey IPYDBSMFYHWPBT-ACHAHUHRSA-M

ChEBI 156465

Formed in:
- H+ + (3R)-[(10S)-11-epoxyfarnesyl]-2,3,5-trimethyl-6-oxido-4-oxocyclohexa-1,5-diene-1-carboxylate => asnovolin H (rxn56225)
Consumed in:
- Sulfur-Acceptors + asnovolin H <=> 2 H+ + Donor-H2 + chermesin D (rxn56226)